Ligand: Norepinephrine
Organism: Mus musculus

Receptors in cell-cell communication lists:
- Adra1a (Alpha-1A adrenergic receptor): listed by MEBOCOST; metabolite receptor
- Adra1b (Alpha-1B adrenergic receptor): listed by MEBOCOST; metabolite receptor
- Adra1d (Alpha-1D adrenergic receptor): listed by MEBOCOST; metabolite receptor
- Adra2a (Alpha-2A adrenergic receptor): listed by MEBOCOST; metabolite receptor
- Adra2b (Alpha-2B adrenergic receptor): listed by MEBOCOST; metabolite receptor
- Adra2c (Alpha-2C adrenergic receptor): listed by MEBOCOST; metabolite receptor
- Adrb1 (Beta-1 adrenergic receptor): listed by MEBOCOST; metabolite receptor
- Adrb2 (Beta-2 adrenergic receptor): listed by MEBOCOST; metabolite receptor
- Adrb3 (Beta-3 adrenergic receptor): listed by MEBOCOST; metabolite receptor
- Comt (Catechol O-methyltransferase): listed by MEBOCOST; metabolite enzyme
- Slc22a1 (Solute carrier family 22 member 1): listed by MEBOCOST; metabolite transporter
- Slc22a2 (Solute carrier family 22 member 2): listed by MEBOCOST; metabolite transporter
- Slc22a3 (Solute carrier family 22 member 3): listed by MEBOCOST; metabolite transporter
- Slc6a2 (Sodium-dependent noradrenaline transporter): listed by MEBOCOST; metabolite transporter